ethyl caffeate
Homo sapiens, Comparative Toxicogenomics Database, MeSH C032773

Ethyl caffeate affects the expression of protein:
- CDH2, CDK2, CDK4, ERBB2, FGFR1, ILK, KDR (PMID 24892518)

Ethyl caffeate affects the phosphorylation of protein:
- RB1 (PMID 24892518)

Interactions in context:
- ethyl caffeate affects the phosphorylation of and affects the activity of AKT1 protein (PMID 24892518)
- ethyl caffeate affects the phosphorylation of and affects the activity of ERBB2 protein (PMID 24892518)
- ethyl caffeate affects the expression of [ITGA3 protein binds to ITGB1 protein] (PMID 24892518)
- ethyl caffeate affects the phosphorylation of and affects the activity of MAPK1 protein (PMID 24892518)
- ethyl caffeate affects the phosphorylation of and affects the activity of MAPK3 protein (PMID 24892518)

Effects on cell and tissue processes:
- ethyl caffeate affects cell migration, in Ovary, Cell Line, Tumor (PMID 24892518)
- ethyl caffeate affects cell population proliferation, in Ovary, Cell Line, Tumor (PMID 24892518)
- ethyl caffeate affects MAP kinase activity, in Ovary, Cell Line, Tumor (PMID 24892518)
- ethyl caffeate affects negative regulation of mitotic cell cycle, in Ovary, Cell Line, Tumor (PMID 24892518)
